pyruvate(out) + 2 Na(+)(out) = pyruvate(in) + 2 Na(+)(in)
Rhea reaction RHEA:72943

Left side:
- pyruvate (outside): CHEBI:15361; formula C3H3O3, charge -1; SMILES CC(=O)C(=O)[O-]
- 2 x Na(+) [sodium(1+)] (outside): CHEBI:29101; formula Na, charge 1; SMILES [Na+]
Right side:
- pyruvate (inside): CHEBI:15361; formula C3H3O3, charge -1; SMILES CC(=O)C(=O)[O-]
- 2 x Na(+) [sodium(1+)] (inside): CHEBI:29101; formula Na, charge 1; SMILES [Na+]
Reaction SMILES (left to right): CC(=O)C(=O)[O-].[Na+].[Na+]>>CC(=O)C(=O)[O-].[Na+].[Na+]
Status: approved, transport across a membrane, chemically balanced.

Enzymes curated in Swiss-Prot (5 proteins, 5 organisms):
- Danio rerio (Zebrafish) (Brachydanio rerio): slc5a8, Sodium-coupled monocarboxylate transporter 1 (Q3ZMH1; experimental; PMID:17255103)
- Homo sapiens (Human): SLC5A8, Sodium-coupled monocarboxylate transporter 1 (Q8N695; experimental; PMID:14966140, PMID:15090606, PMID:16805814, PMID:17178845)
- Mus musculus (Mouse): Slc5a8, Sodium-coupled monocarboxylate transporter 1 (Q8BYF6; experimental; PMID:15322102)
- Xenopus laevis (African clawed frog): slc5a8, Sodium-coupled monocarboxylate transporter 1 (Q7SYH5; by similarity)
- Xenopus tropicalis (Western clawed frog) (Silurana tropicalis): slc5a8, Sodium-coupled monocarboxylate transporter 1 (Q5BL81; by similarity)

Literature: PMID:14966140, PMID:15322102, PMID:17255103, PMID:17526579
